TCA cycle V (2-oxoglutarate:ferredoxin oxidoreductase) (PWY-6969)

Organism: Pseudomonas aeruginosa PAO1
Source: PAMDB

Reactions of these enzymes among the pathway's metabolites
1. citrate => cis-aconitate + H2O; enzyme: probable aconitate hydratase probable aconitase (PA0794)
2. (S)-malate <=> fumarate + H2O; enzyme: probable fumarase probable fumarate hydratase (PA4333)
3. D-threo-isocitrate + NADP+ => 2-oxoglutarate + CO2 + NADPH; enzyme: isocitrate dehydrogenase (idh)

Proteins
Citrate synthase (gltA, PA1580); Aconitate hydratase 2 (acnB, PA1787); Aconitate hydratase 1 (acnA, PA1562); probable aconitate hydratase probable aconitase (PA0794); fumarate hydratase fumarase (fumC1, PA4470); Fumarate hydratase class II (fumC, PA0854); probable fumarase probable fumarate hydratase (PA4333); Isocitrate lyase (aceA, PA2634); Malate synthase G (glcB, PA0482); Isocitrate dehydrogenase [NADP] (icd, PA2623); isocitrate dehydrogenase (idh, PA2624); Succinyl-CoA ligase [ADP-forming] subunit alpha (sucD, PA1589); Succinyl-CoA ligase [ADP-forming] subunit beta (sucC, PA1588); probable L-malate dehydrogenase; NADPH-dependent delta1-piperideine-2-carboxylate/delta1-pyrroline-2-carboxylate reductase (dpkA, PA1252); Succinate dehydrogenase flavoprotein subunit (sdhA, PA1583); Succinate dehydrogenase iron-sulfur subunit (sdhB, PA1584); Succinate dehydrogenase hydrophobic membrane anchor subunit (sdhD, PA1582); Succinate dehydrogenase cytochrome b556 subunit (sdhC, PA1581)

Metabolites
NAD+; NADH; ATP; ADP; phosphate; L-glutamate; succinyl-CoA; NADP+; NADPH; oxalosuccinate; 2-oxoglutarate; CO2; glyoxylate; succinate; (S)-malate; fumarate; D-threo-isocitrate; cis-aconitate; H2O; acetyl-CoA; oxaloacetate; H+; citrate; coenzyme+A